DctD (dctD, PA5166)

Organism: Pseudomonas aeruginosa PAO1
Location: Cytoplasmic
General function: regulation of transcription, DNA-templated, positive regulation of organic acid transport, phosphorelay signal transduction system
Specific function: sequence-specific DNA binding, ATP binding, transcription factor binding, phosphorelay response regulator activity, DNA binding